SynGO synapse annotation of Ptprs
Organism: Mus musculus
Type: Gene Ontology causal activity model
Rationale: Fig.7: Reduced hippocampal long-term potentiation in PTPRS null mice. 2/3/2018 Pim - The whole story in this paper is on a role of PTPRS in synapse formation and presynaptic differentiation. The effect on LTP is treated as a somewhat separate issue by the authors. I aprove of a separate anntotation to term 'modulation of chemical synaptic transmission (GO:0050804)' for this reason: "In contrast, we found that RPTPσ null mice perform better than wild-type littermates in a novel object recognition test. Interestingly, RPTPδ knockout mice also exhibit a reciprocal disconnection between learning and synaptic plasticity: while Schaffer collateral-CA1 LTP was enhanced in RPTPδ null mice, they have deficits in spatial learning and memory tasks (Uetani et al. 2000). These findings reveal that both RPTPσ and RPTPδ contribute to synaptic plasticity and learning and memory, and provide examples in which the ability to induce LTP is not positively correlated with learning and memory capacity. Importantly, this difference between RPTPσ and RPTPδ reveals a previously unappreciated level of functional diversity between members of the type IIa LAR subfamily of tyrosine phosphatases at synapses.". Experimental description: Materials and methods Animals Transgenic mice lacking RPTPσ were generated and bred in a Balb/C background.

Annotated activities:
1. activity of Ptprs [PMID 22519304]
   part of: modulation of chemical synaptic transmission (occurs in Schaffer collateral - CA1 synapse) [PMID 22519304]

Gene products: Ptprs